One subsystem of iEcSMS35_1347, a genome-scale metabolic model of Escherichia coli SMS-3-5: 4 reactions and 2 genes.

1. E. coli biomass objective function (iJO1366) - WT - with 53.95 GAM estimate
   0.000223 10-Formyltetrahydrofolate [cytosol] + 0.000223 2-Demethylmenaquinol 8 [cytosol] + 2.5e-05 [2Fe-2S] iron-sulfur cluster [cytosol] + 0.000248 [4Fe-4S] iron-sulfur cluster [cytosol] + 0.000223 5-Methyltetrahydrofolate [cytosol] + 0.000279 Acetyl-CoA [cytosol] + 0.000223 Adenosylcobalamin [cytosol] + 0.499149 L-Alanine [cytosol] + 0.000223 S-Adenosyl-L-methionine [cytosol] + 0.28742 L-Arginine [cytosol] + 0.234232 L-Asparagine [cytosol] + 0.234232 L-Aspartate [cytosol] + 54.12 ATP [cytosol] + 0.000116 Bis-molybdopterin guanine dinucleotide [cytosol] + 2e-06 Biotin [cytosol] + 0.004952 Calcium [cytosol] + 0.000223 Chorismate [cytosol] + 0.004952 Chloride [cytosol] + 0.002944 Cardiolipin (tetrahexadecanoyl, n-C16:0) [periplasm] + 0.00229 Cardiolipin (tetrahexadec-9-enoyl, n-C16:1) [periplasm] + 0.00118 Cardiolipin (tetraoctadec-11-enoyl, n-C18:1) [periplasm] + 0.000168 CoA [cytosol] + 2.4e-05 Co2+ [cytosol] + 0.008151 Core oligosaccharide lipid A [extracellular space] + 0.129799 CTP [cytosol] + 0.000674 Copper [cytosol] + 0.088988 L-Cysteine [cytosol] + 0.024805 DATP [cytosol] + 0.025612 DCTP [cytosol] + 0.025612 DGTP [cytosol] + 0.024805 DTTP [cytosol] + 0.000223 Enterochelin [cytosol] + 0.000223 FAD [cytosol] + 0.006388 Fe2+ [cytosol] + 0.007428 Iron (Fe3+) [cytosol] + 0.255712 L-Glutamine [cytosol] + 0.255712 L-Glutamate [cytosol] + 0.595297 Glycine [cytosol] + 0.154187 Glycogen [cytosol] + 0.000223 Reduced glutathione [cytosol] + 0.209121 GTP [cytosol] + 48.7529 H2O [cytosol] + 0.000223 Heme O [cytosol] + 0.092056 L-Histidine [cytosol] + 0.282306 L-Isoleucine [cytosol] + 0.18569 Potassium [cytosol] + 0.437778 L-Leucine [cytosol] + 3e-06 Lipoate (protein bound) [cytosol] + 0.333448 L-Lysine [cytosol] + 3.1e-05 Malonyl CoA [cytosol] + 0.149336 L-Methionine [cytosol] + 0.008253 Magnesium [cytosol] + 0.000223 5,10-Methylenetetrahydrofolate [cytosol] + 0.000658 Manganese [cytosol] + 7e-06 Molybdate [cytosol] + 7e-06 Molybdopterin cytosine dinucleotide [cytosol] + 7e-06 Molybdopterin guanine dinucleotide [cytosol] + 0.000223 Menaquinol 8 [cytosol] + 0.001345 Two linked disacharide tripeptide murein units (uncrosslinked, middle of chain) [periplasm] + 0.000605 Two disacharide linked murein units, tripeptide crosslinked tetrapeptide (A2pm->D-ala) (middle of chain) [periplasm] + 0.005381 Two linked disacharide tetrapeptide murein units (uncrosslinked, middle of chain) [periplasm] + 0.005448 Two disacharide linked murein units, tetrapeptide corsslinked tetrapeptide (A2pm->D-ala) (middle of chain) [periplasm] + 0.000673 Three disacharide linked murein units (tetrapeptide crosslinked tetrapeptide (A2pm->D-ala) & tetrapeptide corsslinked tetrapeptide (A2pm->D-ala)) (middle of chain) [periplasm] + 0.001787 NAD+ [cytosol] + 4.5e-05 NADH [cytosol] + 0.000112 NADP+ [cytosol] + 0.000335 NADPH [cytosol] + 0.012379 Ammonium [cytosol] + 0.000307 Nickel [cytosol] + 0.012366 Phosphatidylethanolamine (dihexadecanoyl, n-C16:0) [cytosol] + 0.031798 Phosphatidylethanolamine (dihexadecanoyl, n-C16:0) [periplasm] + 0.009618 Phosphatidylethanolamine (dihexadec-9enoyl, n-C16:1) [cytosol] + 0.024732 Phosphatidylethanolamine (dihexadec-9enoyl, n-C16:1) [periplasm] + 0.004957 Phosphatidylethanolamine (dioctadec-11-enoyl, n-C18:1) [cytosol] + 0.012747 Phosphatidylethanolamine (dioctadec-11-enoyl, n-C18:1) [periplasm] + 0.005707 Phosphatidylglycerol (dihexadecanoyl, n-C16:0) [cytosol] + 0.004892 Phosphatidylglycerol (dihexadecanoyl, n-C16:0) [periplasm] + 0.004439 Phosphatidylglycerol (dihexadec-9-enoyl, n-C16:1) [cytosol] + 0.003805 Phosphatidylglycerol (dihexadec-9-enoyl, n-C16:1) [periplasm] + 0.002288 Phosphatidylglycerol (dioctadec-11-enoyl, n-C18:1) [cytosol] + 0.001961 Phosphatidylglycerol (dioctadec-11-enoyl, n-C18:1) [periplasm] + 0.180021 L-Phenylalanine [cytosol] + 0.000223 Protoheme [cytosol] + 0.214798 L-Proline [cytosol] + 0.03327 Putrescine [cytosol] + 0.000223 Pyridoxal 5'-phosphate [cytosol] + 0.000223 Ubiquinol-8 [cytosol] + 0.000223 Riboflavin [cytosol] + 0.209684 L-Serine [cytosol] + 0.000223 Siroheme [cytosol] + 0.004126 Sulfate [cytosol] + 0.006744 Spermidine [cytosol] + 9.8e-05 Succinyl-CoA [cytosol] + 0.000223 5,6,7,8-Tetrahydrofolate [cytosol] + 0.000223 Thiamine diphosphate [cytosol] + 0.246506 L-Threonine [cytosol] + 0.055234 L-Tryptophan [cytosol] + 0.133993 L-Tyrosine [cytosol] + 5.5e-05 Undecaprenyl diphosphate [cytosol] + 0.140101 UTP [cytosol] + 0.411184 L-Valine [cytosol] + 0.000324 Zinc [cytosol] -> 53.95 ADP [cytosol] + 53.95 H+ [cytosol] + 53.9459 Phosphate [cytosol] + 0.749831 Diphosphate [cytosol]

2. E. coli biomass objective function (iJO1366) - core - with 53.95 GAM estimate
   0.000223 10-Formyltetrahydrofolate [cytosol] + 2.6e-05 [2Fe-2S] iron-sulfur cluster [cytosol] + 0.000223 2-Octaprenyl-6-hydroxyphenol [cytosol] + 0.00026 [4Fe-4S] iron-sulfur cluster [cytosol] + 0.513689 L-Alanine [cytosol] + 0.000223 S-Adenosyl-L-methionine [cytosol] + 0.295792 L-Arginine [cytosol] + 0.241055 L-Asparagine [cytosol] + 0.241055 L-Aspartate [cytosol] + 54.1248 ATP [cytosol] + 0.000122 Bis-molybdopterin guanine dinucleotide [cytosol] + 2e-06 Biotin [cytosol] + 0.005205 Calcium [cytosol] + 0.005205 Chloride [cytosol] + 0.000576 CoA [cytosol] + 2.5e-05 Co2+ [cytosol] + 0.133508 CTP [cytosol] + 0.000709 Copper [cytosol] + 0.09158 L-Cysteine [cytosol] + 0.026166 DATP [cytosol] + 0.027017 DCTP [cytosol] + 0.027017 DGTP [cytosol] + 0.026166 DTTP [cytosol] + 0.000223 FAD [cytosol] + 0.006715 Fe2+ [cytosol] + 0.007808 Iron (Fe3+) [cytosol] + 0.26316 L-Glutamine [cytosol] + 0.26316 L-Glutamate [cytosol] + 0.612638 Glycine [cytosol] + 0.215096 GTP [cytosol] + 48.6015 H2O [cytosol] + 0.094738 L-Histidine [cytosol] + 0.290529 L-Isoleucine [cytosol] + 0.195193 Potassium [cytosol] + 0.019456 KDO(2)-lipid IV(A) [extracellular space] + 0.450531 L-Leucine [cytosol] + 0.343161 L-Lysine [cytosol] + 0.153686 L-Methionine [cytosol] + 0.008675 Magnesium [cytosol] + 0.000223 5,10-Methylenetetrahydrofolate [cytosol] + 0.000691 Manganese [cytosol] + 7e-06 Molybdate [cytosol] + 0.013894 Two disacharide linked murein units, pentapeptide crosslinked tetrapeptide (A2pm->D-ala) (middle of chain) [periplasm] + 0.001831 NAD+ [cytosol] + 0.000447 NADP+ [cytosol] + 0.013013 Ammonium [cytosol] + 0.000323 Nickel [cytosol] + 0.017868 Phosphatidylethanolamine (dihexadecanoyl, n-C16:0) [cytosol] + 0.045946 Phosphatidylethanolamine (dihexadecanoyl, n-C16:0) [periplasm] + 0.054154 Phosphatidylethanolamine (dihexadec-9enoyl, n-C16:1) [cytosol] + 0.02106 Phosphatidylethanolamine (dihexadec-9enoyl, n-C16:1) [periplasm] + 0.185265 L-Phenylalanine [cytosol] + 0.000223 Protoheme [cytosol] + 0.221055 L-Proline [cytosol] + 0.000223 Pyridoxal 5'-phosphate [cytosol] + 0.000223 Riboflavin [cytosol] + 0.215792 L-Serine [cytosol] + 0.000223 Siroheme [cytosol] + 0.004338 Sulfate [cytosol] + 0.000223 5,6,7,8-Tetrahydrofolate [cytosol] + 0.000223 Thiamine diphosphate [cytosol] + 0.253687 L-Threonine [cytosol] + 0.056843 L-Tryptophan [cytosol] + 0.137896 L-Tyrosine [cytosol] + 5.5e-05 Undecaprenyl diphosphate [cytosol] + 0.144104 UTP [cytosol] + 0.423162 L-Valine [cytosol] + 0.000341 Zinc [cytosol] -> 53.95 ADP [cytosol] + 53.95 H+ [cytosol] + 53.9457 Phosphate [cytosol] + 0.773903 Diphosphate [cytosol]

3. ATP maintenance requirement, EC 3.6.1.5, 3.6.3.34, 3.6.3.20, 3.6.3.53, 3.6.3.8, 3.6.3.32, 3.6.4.12, 3.6.3.48, 3.6.3.40, 3.6.3.9, 3.6.3.23, 3.6.3.22, 3.6.3.54, 3.6.3.1, 3.6.1.8, 3.6.3.29, 3.6.3.17, 3.6.3.50, 3.6.3.39, 3.6.3.19, 3.6.3.4, 3.6.3.35, 3.6.3.16, 3.6.4.4, 3.6.3.37, 3.6.4.8, 3.6.3.31, 3.6.3.6, 3.6.4.5, 3.6.3.52, 3.6.3.2, 3.6.3.14, 3.6.3.51, 3.6.3.25, 3.6.3.38, 3.6.3.33, 3.6.3.43, 3.6.4.10, 3.6.4.13, 3.6.3.3, 3.6.3.10, 3.6.3.24, 3.6.3.44, 3.6.3.15, 3.6.3.5, 3.6.1.3, 3.6.1.15, 3.6.4.2, 3.6.4.3, 3.6.3.42, 3.6.3.11, 3.6.3.28, 3.6.3.30, 3.6.4.1, 3.6.4.11, 3.6.3.47, 3.6.4.6, 3.6.3.36, 3.6.3.21, 3.6.3.12, 3.6.3.18, 3.6.3.26, 3.6.3.27, 3.6.3.7, 3.6.4.9, 3.6.4.7, 3.6.3.46, 3.6.3.41, 3.6.3.49
   ATP + H2O -> ADP + H+ + Phosphate  (cytosol)

4. Nucleoside-triphosphatase (ATP), EC 3.6.1.5, 3.6.3.34, 3.6.3.20, 3.6.3.53, 3.6.3.8, 3.6.3.32, 3.6.4.12, 3.6.3.48, 3.6.3.40, 3.6.3.9, 3.6.3.23, 3.6.3.22, 3.6.3.54, 3.6.3.1, 3.6.1.8, 3.6.3.29, 3.6.3.17, 3.6.3.50, 3.6.3.39, 3.6.3.19, 3.6.3.4, 3.6.3.35, 3.6.3.16, 3.6.4.4, 3.6.3.37, 3.6.4.8, 3.6.3.31, 3.6.3.6, 3.6.4.5, 3.6.3.52, 3.6.3.2, 3.6.3.14, 3.6.3.51, 3.6.3.25, 3.6.3.38, 3.6.3.33, 3.6.3.43, 3.6.4.10, 3.6.4.13, 3.6.3.3, 3.6.3.10, 3.6.3.24, 3.6.3.44, 3.6.3.15, 3.6.3.5, 3.6.1.3, 3.6.1.15, 3.6.4.2, 3.6.4.3, 3.6.3.42, 3.6.3.11, 3.6.3.28, 3.6.3.30, 3.6.4.1, 3.6.4.11, 3.6.3.47, 3.6.4.6, 3.6.3.36, 3.6.3.21, 3.6.3.12, 3.6.3.18, 3.6.3.26, 3.6.3.27, 3.6.3.7, 3.6.4.9, 3.6.4.7, 3.6.3.46, 3.6.3.41, 3.6.3.49
   ATP + H2O -> ADP + H+ + Phosphate  (cytosol)
   Genes: hscC or rsgA

Subsystem: Biomass and maintenance functions